COUP transcription factor 1
KEGG ortholog K08547
Symbol: NR2F1, TFCOUP1

Diseases:
Bosch-Boonstra optic atrophy syndrome (H01378)

Functional classification:
KEGG Orthology (KO) > Brite Hierarchies > Protein families: genetic information processing > Transcription factors
KEGG Orthology (KO) > Brite Hierarchies > Protein families: signaling and cellular processes > Nuclear receptors
Transcription factors > Eukaryotic type > Zinc finger > Cys4 hepatocyte nuclear factor 4-like
Nuclear receptors > 2. Hepatocyte nuclear factor 4 like > 2F. COUP-TF like receptor

Genes in model organisms:
Homo sapiens (human): NR2F1
Mus musculus (house mouse): Nr2f1
Caenorhabditis elegans (nematode): unc-55
Rattus norvegicus (rat): Nr2f1
Danio rerio (zebrafish): nr2f1a, nr2f1b

Cross-references:
GO: 0003706

References:
Wang LH et al. COUP transcription factor is a member of the steroid receptor superfamily. Nature 340:163-6 (1989) PMID:2739739
